Curated chemical-gene interactions, Comparative Toxicogenomics Database
Organism: organism not stated

The compound binds to protein:
- AHR (PMID 28986273)

Compound: 2-(1'H-indole-3'-carbonyl)thiazole-4-carboxylic acid methyl ester (MeSH C548651)
